Ortholog: Drexlerviridae DNA repair exonuclease
KEGG ortholog K27424
